xanthotoxin + reduced [NADPH--hemoprotein reductase] + O2 = 5-hydroxyxanthotoxin + oxidized [NADPH--hemoprotein reductase] + H2O + 2 H(+)
Rhea reaction RHEA:58064

Left side:
- xanthotoxin [methoxsalen]: CHEBI:18358; formula C12H8O4, charge 0; SMILES COc1c2occc2cc2ccc(=O)oc12
- reduced [NADPH--hemoprotein reductase]: GENERIC:11964; reactive part FMNH2 (CHEBI:57618)
- O2 [dioxygen]: CHEBI:15379; formula O2, charge 0; SMILES O=O
Right side:
- 5-hydroxyxanthotoxin [5-hydroxyxanthotoxin(1−)]: CHEBI:78326; formula C12H7O5, charge -1; SMILES COc1c2occc2c([O-])c2ccc(=O)oc12
- oxidized [NADPH--hemoprotein reductase]: GENERIC:11965; reactive part FMN (CHEBI:58210)
- H2O [water]: CHEBI:15377; formula H2O, charge 0; SMILES O
- 2 x H(+) [hydron]: CHEBI:15378; formula H, charge 1; SMILES [H+]
Reaction SMILES (left to right): COC1=C2OC=CC2=CC2=C1OC(=O)C=C2.CC1=C(C)C=C2C(=C1)NC1=C(NC(=O)NC1=O)N2C[C@H](O)[C@H](O)[C@H](O)COP(=O)([O-])[O-].O=O>>COC1=C2/OC=C/C2=C([O-])/C2=C\1OC(=O)/C=C\2.CC1=C(C)C=C2C(=C1)/N=C1/C(=O)[N-]C(=O)N=C1N2C[C@H](O)[C@H](O)[C@H](O)COP(=O)([O-])[O-].[H]O[H].[H+].[H+]
Status: approved, chemically balanced.
Cross-references: MetaCyc RXN-20028

Enzymes curated in Swiss-Prot (4 proteins, 3 organisms):
- Ammi majus (Bishop's weed): CYP71AZ1, 5-OH-xanthotoxin synthase (D2CGS0; physiological direction left-to-right; experimental; PMID:29971079)
- Arabidopsis thaliana (Mouse-ear cress): CYP82C2, Xanthotoxin 5-hydroxylase CYP82C2 (O49394; experimental; PMID:18291319); CYP82C4, Xanthotoxin 5-hydroxylase CYP82C4 (Q9SZ46; experimental; PMID:18291319)
- Pastinaca sativa (Wild parsnip) (Anethum pastinaca): CYP71AZ6, 5-OH-xanthotoxin synthase (A0A2Z5D852; physiological direction left-to-right; experimental; PMID:29971079)

Literature: PMID:29971079, PMID:18291319
